Pathway figure: Anti- and pro-apoptotic roles of RIPK1(A) Upon TNFR-1 ligation
Paper: The Two Faces of Receptor Interacting Protein Kinase-1. Ricardo Weinlich, et al. Mol Cell. ;56(4):469-480. PMC4254517, F2
Automatic matches of the figure's words to Homo sapiens gene names (unchecked): TRADD, RIPK1, FADD, TRAF2, CASP8, TAB2, RIPK3, MLKL
Automatic matches of the figure's words to Mus musculus gene names (unchecked): Tradd, Ripk1, Fadd, Traf2, Casp8, Tab2, Ripk3, Mlkl

Caption: (A) Anti- and (B) pro-apoptotic roles of RIPK1(A) Upon TNFR-1 ligation, RIPK1 stabilizes TNF-R1-induced complex I preventing transition to the pro-apoptotic complex II. Also, RIPK1 facilitates the activation of the canonical NF-κB pathway, promoting the expression of anti-apoptotic molecules, such as FLIP. FLIP inhibits FADD-induced caspase-8 homo-dimerization in complex II, blocking apoptosis. RIPK1, TAK1 and TAB1 promote, but are not always required for NF-κB activation in response to TNFR ligation.(B) In the absence of IAPs, or with the expression of a kinase inactive RIPK3 mutant (RIPK3D161N), or addition of a RIPK3 kinase inhibitor, or after enforced RIPK3 dimerization (dimRIPK3) in the absence of MLKL, RIPK1 can promote apoptosis via the recruitment of FADD and caspase-8.
